MNXR136217: anteisoheptadecanoyl-phosphatidate cytidylyltransferase

Reaction: CTP (MNXM1103718) + 1,2-dianteisoheptadecanoyl-sn-glycerol 3-phosphate (MNXM6573) = diphosphate (MNXM11) + CDP-1,2-dianteisoheptadecanoylglycerol (MNXM8377)
Not balanced or not checked.
Compounds:
- CTP (MNXM1103718; chebi:37563), C9H12N3O14P3, charge -4, SMILES NC1=NC(=O)N([C@@H]2O[C@H](COP(=O)([O-])OP(=O)([O-])OP(=O)([O-])[O-])[C@@H](O)[C@H]2O)C=C1
- 1,2-dianteisoheptadecanoyl-sn-glycerol 3-phosphate (MNXM6573; seedM:cpd15678)
- diphosphate (MNXM11; chebi:33019), HO7P2, charge -3, SMILES [H]OP(=O)([O-])OP(=O)([O-])[O-]
- CDP-1,2-dianteisoheptadecanoylglycerol (MNXM8377; seedM:cpd15684)
EC numbers: 2.7.7.41 (phosphatidate cytidylyltransferase)

The same reaction in each source database:
- ModelSEED rxn10221 (anteisoheptadecanoyl-phosphatidate cytidylyltransferase): CTP + 1,2-dianteisoheptadecanoyl-sn-glycerol 3-phosphate = PPi + H+ + CDP-1,2-dianteisoheptadecanoylglycerol
